Slc35c2 (MGI:MGI:2385166)
Organism: Mus musculus
Type: Gene Ontology causal activity model

Annotated activities:
- Slc35h1 acts causally upstream of or within protein O-linked glycosylation via fucose [PMID 20837470]
- Slc35h1 acts causally upstream of or within negative regulation of gene expression [PMID 20837470]
- Slc35h1 acts causally upstream of or within positive regulation of Notch signaling pathway [PMID 20837470]
Other statements:
- Slc35h1 (located in cis-Golgi network) [PMID 20837470]
- Slc35h1 (located in endoplasmic reticulum-Golgi intermediate compartment) [PMID 20837470]